A drug

Properties
  Formula: C23H27N3O2
  Exact mass: 377.2103
  Mol weight: 377.48

Efficacy
  Dementia therapeutic agent, Acetylcholinesterase inhibitor

Targets
  ACHE

Pathways of the targets
  Cholinergic synapse (hsa04725)

The drug described above: Quilostigmine (USAN/INN)
KEGG drug D03823

Classification
  Target-based classification of drugs > Enzymes > Hydrolases (EC3) > Carboxylic-ester hydrolases > ACHE

Comment
  Treatment of Alzheimer's disease

Cross-references
  CAS: 139314-01-5
  PubChem: 17397909
  ChEBI: 188879
  LigandBox: D03823
